Phencyclidine
Rattus norvegicus, Comparative Toxicogenomics Database, MeSH D010622

Phencyclidine results in increased expression of mRNA:
- Gap43 (PMID 11377751)
- Hmox1 (PMID 9875361)
- Prkcg (PMID 11169168)
- Src (PMID 11249956)

Phencyclidine results in increased expression of protein:
- Fos (PMID 12510024)
- Fosb (PMID 16678866)
- Hmox1 (PMID 9875361)

Phencyclidine results in increased activity of protein:
- Casp3 (PMID 24995437)

Phencyclidine results in decreased activity of protein:
- Htr2a (PMID 15380371)

Phencyclidine results in decreased expression of mRNA:
- Pvalb (PMID 12589379)

Phencyclidine affects the expression of mRNA:
- Tnf (PMID 16478754)

Interactions in context:
- 6-Cyano-7-nitroquinoxaline-2,3-dione inhibits the reaction [alpha-Amino-3-hydroxy-5-methyl-4-isoxazolepropionic Acid inhibits the reaction [Phencyclidine results in increased activity of CASP3 protein]] (PMID 24995437)
- alpha-Amino-3-hydroxy-5-methyl-4-isoxazolepropionic Acid inhibits the reaction [Phencyclidine results in increased activity of CASP3 protein] (PMID 24995437)
- Cadmium Chloride inhibits the reaction [alpha-Amino-3-hydroxy-5-methyl-4-isoxazolepropionic Acid inhibits the reaction [Phencyclidine results in increased activity of CASP3 protein]] (PMID 24995437)
- Nifedipine inhibits the reaction [alpha-Amino-3-hydroxy-5-methyl-4-isoxazolepropionic Acid inhibits the reaction [Phencyclidine results in increased activity of CASP3 protein]] (PMID 24995437)
- omega-agatoxin-Aa4b inhibits the reaction [alpha-Amino-3-hydroxy-5-methyl-4-isoxazolepropionic Acid inhibits the reaction [Phencyclidine results in increased activity of CASP3 protein]] (PMID 24995437)
- staurosporine aglycone inhibits the reaction [alpha-Amino-3-hydroxy-5-methyl-4-isoxazolepropionic Acid inhibits the reaction [Phencyclidine results in increased activity of CASP3 protein]] (PMID 24995437)
- [Dextroamphetamine co-treated with Phencyclidine] promotes the reaction [FOS protein binds to FOS promoter] (PMID 12510024, 12510024)
- [Dextroamphetamine co-treated with Phencyclidine] promotes the reaction [SRF protein binds to FOS promoter] (PMID 12510024)
- [Dextroamphetamine co-treated with Phencyclidine] results in increased expression of FOS protein (PMID 12510024)
- [Phencyclidine co-treated with Dextroamphetamine] results in increased expression of FOS protein (PMID 16678866)
- Phencyclidine promotes the reaction [FOS protein binds to FOS promoter] (PMID 12510024, 12510024)
- Phencyclidine promotes the reaction [SRF protein binds to FOS promoter] (PMID 12510024)
- [Phencyclidine co-treated with Dextroamphetamine] results in increased expression of FOSB protein (PMID 16678866)
- 1,3-dimethylthiourea inhibits the reaction [Phencyclidine results in increased expression of HMOX1 protein] (PMID 9875361)
- Clozapine promotes the reaction [Phencyclidine results in decreased activity of HTR2A protein] (PMID 15380371)
- [Phencyclidine co-treated with Haloperidol] affects the activity of HTR2A protein (PMID 15380371)
- [Phencyclidine co-treated with Dextroamphetamine] results in increased expression of JUND protein (PMID 16678866)
- Clozapine inhibits the reaction [Phencyclidine results in decreased expression of PVALB mRNA] (PMID 12589379)
- Haloperidol inhibits the reaction [Phencyclidine results in decreased expression of PVALB mRNA] (PMID 12589379)
- Haloperidol affects the reaction [Phencyclidine affects the expression of TNF mRNA] (PMID 16478754)

Effects on cell and tissue processes:
- 6-Cyano-7-nitroquinoxaline-2,3-dione inhibits the reaction [alpha-Amino-3-hydroxy-5-methyl-4-isoxazolepropionic Acid inhibits the reaction [Phencyclidine results in increased apoptotic process]], in Brain (PMID 24995437)
- alpha-Amino-3-hydroxy-5-methyl-4-isoxazolepropionic Acid inhibits the reaction [Phencyclidine results in increased apoptotic process], in Brain (PMID 24995437)
- Cadmium Chloride inhibits the reaction [alpha-Amino-3-hydroxy-5-methyl-4-isoxazolepropionic Acid inhibits the reaction [Phencyclidine results in increased apoptotic process]], in Brain (PMID 24995437)
- Nifedipine inhibits the reaction [alpha-Amino-3-hydroxy-5-methyl-4-isoxazolepropionic Acid inhibits the reaction [Phencyclidine results in increased apoptotic process]], in Brain (PMID 24995437)
- omega-agatoxin-Aa4b inhibits the reaction [alpha-Amino-3-hydroxy-5-methyl-4-isoxazolepropionic Acid inhibits the reaction [Phencyclidine results in increased apoptotic process]], in Brain (PMID 24995437)
- Phencyclidine inhibits the reaction [Elapid Venoms results in increased apoptotic process], in Brain, Neurons, Cells, Cultured (PMID 23370290)
- Phencyclidine results in increased apoptotic process, in Brain (PMID 24995437)
- staurosporine aglycone inhibits the reaction [alpha-Amino-3-hydroxy-5-methyl-4-isoxazolepropionic Acid inhibits the reaction [Phencyclidine results in increased apoptotic process]], in Brain (PMID 24995437)
